Reaction catalysed:
- dodecanoyl-CoA + 2-oxoglutarate + H2O = (3S,4S)-3-hydroxytetradecane-1,3,4-tricarboxylate + CoA + H(+)
Rhea reactions: dodecanoyl-CoA + 2-oxoglutarate + H2O = (3S,4S)-3-hydroxytetradecane-1,3,4-tricarboxylate + CoA + H(+) (RHEA:10364)

This is EC 2.3.3.4, decylhomocitrate synthase.
Other names: 2-decylhomocitrate synthase; 3-hydroxytetradecane-1,3,4-tricarboxylate 2-oxoglutarate-lyase (CoA-acylating)
Class: Transferases (EC 2.-.-.-) > Acyltransferases (EC 2.3.-.-) > Acyl groups converted into alkyl groups on transfer (EC 2.3.3.-)
Comments:
- Decanoyl-CoA can act instead of dodecanoyl-CoA, but 2-oxoglutarate cannot be replaced by oxaloacetate or pyruvate.
- Formerly EC 4.1.3.29.
